MNXR137879: propanoyl-CoA:(2S)-methylmalonyl-CoA malonyltransferase (cyclizing)

Reaction: 6 methylmalonyl-CoA + propanoyl-CoA + 12 H(+) + 6 NADPH = 6 CO2 + 6-deoxyerythronolide B + 6 NADP(+) + 7 CoA + H2O
Mass and charge balanced.
Compounds:
- methylmalonyl-CoA (MNXM1107905; chebi:59916), C25H35N7O19P3S, charge -5, SMILES CC(C(=O)[O-])C(=O)SCCNC(=O)CCNC(=O)[C@H](O)C(C)(C)COP(=O)([O-])OP(=O)([O-])OC[C@H]1O[C@@H](N2C=NC3=C2N=CN=C3N)[C@H](O)[C@@H]1OP(=O)([O-])[O-]
- propanoyl-CoA (MNXM1364266; chebi:57392), C24H36N7O17P3S, charge -4, SMILES CCC(=O)SCCNC(=O)CCNC(=O)[C@H](O)C(C)(C)COP(=O)([O-])OP(=O)([O-])OC[C@H]1O[C@@H](N2C=NC3=C2N=CN=C3N)[C@H](O)[C@@H]1OP(=O)([O-])[O-]
- H(+) (MNXM1; mnx:PROTON), H, charge 1, SMILES [H+]
- NADPH (MNXM738702; chebi:57783), C21H26N7O17P3, charge -4, SMILES NC(=O)C1=CN([C@@H]2O[C@H](COP(=O)([O-])OP(=O)([O-])OC[C@H]3O[C@@H](N4C=NC5=C4N=CN=C5N)[C@H](OP(=O)([O-])[O-])[C@@H]3O)[C@@H](O)[C@H]2O)C=CC1
- CO2 (MNXM13; chebi:16526), CO2, charge 0, SMILES O=C=O
- 6-deoxyerythronolide B (MNXM2496; chebi:16089), C21H38O6, charge 0, SMILES CC[C@H]1OC(=O)[C@H](C)[C@@H](O)[C@H](C)[C@@H](O)[C@@H](C)C[C@@H](C)C(=O)[C@H](C)[C@@H](O)[C@H]1C
- NADP(+) (MNXM5; chebi:58349), C21H25N7O17P3, charge -3, SMILES NC(=O)C1=CC=C[N+]([C@@H]2O[C@H](COP(=O)([O-])OP(=O)([O-])OC[C@H]3O[C@@H](N4C=NC5=C4N=CN=C5N)[C@H](OP(=O)([O-])[O-])[C@@H]3O)[C@@H](O)[C@H]2O)=C1
- CoA (MNXM727276; chebi:57287), C21H32N7O16P3S, charge -4, SMILES CC(C)(COP(=O)([O-])OP(=O)([O-])OC[C@H]1O[C@@H](N2C=NC3=C2N=CN=C3N)[C@H](O)[C@@H]1OP(=O)([O-])[O-])[C@@H](O)C(=O)NCCC(=O)NCCS
- H2O (WATER; mnx:WATER), H2O, charge 0, SMILES [H]O[H]
EC numbers: 2.3.1.94 (6-deoxyerythronolide-B synthase)

The same reaction in each source database:
- ModelSEED rxn14196 (propanoyl-CoA:(2S)-methylmalonyl-CoA malonyltransferase (cyclizing); 6-deoxyerythronolide B synthase; 6-deoxyerythronolide-B synthase; DEBS; R00918; deoxyerythronolide B synthase; erythronolide condensing enzyme; erythronolide synthase; malonyl-CoA:propanoyl-CoA malonyltransferase (cyclizing); malonyl-CoA:propionyl-CoA malonyltransferase (cyclizing); propanoyl-CoA:(2S)-methylmalonyl-CoA 2-C-acyltransferase (decarboxylating, oxoacyl-reducing and cyclizing); propanoyl-CoA:(2S)-methylmalonyl-CoA 2-C-acyltransferase(decarboxylating, oxoacyl-reducing and cyclizing); propanoyl-CoA:methylmalonyl-CoA 2-C-acyltransferase(decarboxylating, oxoacyl-reducing and cyclizing); propanoyl-CoA:methylmalonyl-CoA malonyltransferase (cyclizing)): 6 NADPH + 12 H+ + Propionyl-CoA + 6 Methylmalonyl-CoA = H2O + 6 NADP + 7 CoA + 6 CO2 + 6-Deoxyerythronolide B
